Integrated biosynthetic network of terpenoids and major acidic cannabinoids in Cannabis sativa
Cannabis: from crop to shop—some insights about stability to access quality control. Claudete da Costa-Oliveira, et al. J Cannabis Res. 2026;8(NA). PMC13032246, F10

Integrated biosynthetic network of terpenoids and major acidic cannabinoids in Cannabis sativa. Plastidial MEP pathway–derived geranyl diphosphate (GPP) is partitioned between monoterpene biosynthesis (α-pinene, β-pinene, myrcene, limonene, terpinolene) and CsPT4-mediated prenylation of olivetolic acid to form cannabigerolic acid (CBGA), the central precursor of the principal acidic cannabinoids (e.g., THCA, s, CBCA), whereas cytosolic MEV pathway intermediates give rise to sesquiterpenes such as β-caryophyllene and α-humulene; a putative metabolic crosstalk between the MEV and MEP pathways is indicated. Legends: MEV, mevalonate pathway; MEP, methylerythritol phosphate pathway; CsPT4, C. sativa prenyltransferase 4; GPP, geranyl diphosphate; CBGA, cannabigerolic acid; IP, isopentenyl pyrophosphate; DMAP, dimethylallyl pyrophosphate.? – The dynamics of IP/DMAP availability at the interface of the cannabinoid and terpenoid biosynthetic pathways remains partially elucidated
